XBP1: innate immunity interactions
Curated in InnateDB. Organism: Homo sapiens.

ATF6 interacts with XBP1 (physical association; XBP1 dna). electrophoretic mobility shift assay, chondrocyte, cartilage, PMID 24269637; chromatin immunoprecipitation assay, chondrocyte, cartilage, PMID 24269637